Organism: Klebsiella variicola (strain 342) (Klebsiella pneumoniae)

Sub-pathway: L-valine from pyruvate
Step 2 of 4: Ketol-acid reductoisomerase (NADP(+)), gene ilvC (KPK_5407), UniProt B5XYZ8, EC 1.1.1.86
  (2R)-2,3-dihydroxy-3-methylbutanoate + NADP(+) = (2S)-2-acetolactate + NADPH + H(+) [RHEA:22068]
  (2R,3R)-2,3-dihydroxy-3-methylpentanoate + NADP(+) = (S)-2-ethyl-2-hydroxy-3-oxobutanoate + NADPH + H(+) [RHEA:13493]
  Cofactors: Mg(2+)
  Function: Involved in the biosynthesis of branched-chain amino acids (BCAA). Catalyzes an alkyl-migration followed by a ketol-acid reduction of (S)-2-acetolactate (S2AL) to yield (R)-2,3-dihydroxy-isovalerate. In the isomerase reaction, S2AL is rearranged via a Mg-dependent methyl migration to produce 3-hydroxy-3-methyl-2-ketobutyrate (HMKB). In the reductase reaction, this 2-ketoacid undergoes a metal-dependent reduction by NADPH to yield (R)-2,3-dihydroxy-isovalerate.
  Evidence for the pathway: by sequence model
Step 3 of 4: Dihydroxy-acid dehydratase, gene ilvD (KPK_5410), UniProt B5XZ01, EC 4.2.1.9
  (2R)-2,3-dihydroxy-3-methylbutanoate => 3-methyl-2-oxobutanoate + H2O [RHEA:24809]
  (2R,3R)-2,3-dihydroxy-3-methylpentanoate => (S)-3-methyl-2-oxopentanoate + H2O [RHEA:27694]
  Cofactors: [2Fe-2S] cluster, Mg(2+)
  Function: Functions in the biosynthesis of branched-chain amino acids. Catalyzes the dehydration of (2R,3R)-2,3-dihydroxy-3-methylpentanoate (2,3-dihydroxy-3-methylvalerate) into 2-oxo-3-methylpentanoate (2-oxo-3-methylvalerate) and of (2R)-2,3-dihydroxy-3-methylbutanoate (2,3-dihydroxyisovalerate) into 2-oxo-3-methylbutanoate (2-oxoisovalerate), the penultimate precursor to L-isoleucine and L-valine, respectively.
  Evidence for the pathway: by sequence model

Pathway: L-valine biosynthesis (amino-acid biosynthesis) in Klebsiella variicola (strain 342) (Klebsiella pneumoniae).
